MNXR147475: UDP-N-acetyl-D-glucosamine:lipopolysaccharide N-acetylglucosaminyltransferase

Reaction: UDP (MNXM1102128) + N-acetyl-D-glucosaminyllipopolysaccharides (MNXM63497) = UDP-N-acetyl-alpha-D-glucosamine (MNXM1104529) + LPS (MNXM738758)
Not balanced or not checked.
Compounds:
- UDP (MNXM1102128; chebi:58223), C9H11N2O12P2, charge -3, SMILES O=C1C=CN([C@@H]2O[C@H](COP(=O)([O-])OP(=O)([O-])[O-])[C@@H](O)[C@H]2O)C(=O)N1
- N-acetyl-D-glucosaminyllipopolysaccharides (MNXM63497; chebi:21532)
- UDP-N-acetyl-alpha-D-glucosamine (MNXM1104529; chebi:57705), C17H25N3O17P2, charge -2, SMILES CC(=O)N[C@H]1[C@@H](OP(=O)([O-])OP(=O)([O-])OC[C@H]2O[C@@H](N3C=CC(=O)NC3=O)[C@H](O)[C@@H]2O)O[C@H](CO)[C@@H](O)[C@@H]1O
- LPS (MNXM738758; seedM:cpd11649)
EC numbers: 2.4.1.56 (lipopolysaccharide N-acetylglucosaminyltransferase)

The same reaction in each source database:
- ModelSEED rxn06067 (UDP-N-acetyl-D-glucosamine:lipopolysaccharide N-acetylglucosaminyltransferase; R01996; UDP-N-acetyl-D-glucosamine:lipopolysaccharide): UDP-N-acetylglucosamine + LPS = UDP + N-Acetyl-D-glucosaminyllipopolysaccharide
